CMP-pseudaminate biosynthesis (MetaCyc pathway)

6 reactions in ModelSEED biochemistry, ordered through shared intermediates.

1. UDP-N-acetylglucosamine => H2O + UDP-2-acetamido-2,6-dideoxy-beta-L-arabino-hexos-4-ulose
  UDP-N-acetylglucosamine hydro-lyase (inverting; UDP-2-acetamido-2,6-dideoxy-beta-L-arabino-hexos-4-ulose-forming), rxn16543; EC 4.2.1.115
2. 2-Oxoglutarate + UDP-4-amino-4,6-dideoxy-N-acetyl-beta-L-altrosamine <=> L-Glutamate + UDP-2-acetamido-2,6-dideoxy-beta-L-arabino-hexos-4-ulose
  UDP-4-amino-4,6-dideoxy-N-acetyl-beta-L-altrosamine:2-oxoglutarate aminotransferase, rxn16666; EC 2.6.1.92; dG'0 -6.6 +/- 0.6 kcal/mol (eQuilibrator)
3. Acetyl-CoA + UDP-4-amino-4,6-dideoxy-N-acetyl-beta-L-altrosamine <=> CoA + H+ + UDP-2,4-bis(acetylamino)-2,4,6-trideoxy-beta-L-altropyranose
  RXN-10000.c, rxn20797; EC 2.3.1.202; dG'0 -6.0 +/- 0.5 kcal/mol (eQuilibrator)
4. H2O + UDP-2,4-bis(acetylamino)-2,4,6-trideoxy-beta-L-altropyranose => UDP + H+ + 2,4-bis(acetylamino)-2,4,6-trideoxy-beta-L-altropyranose
  Cj1312, rxn20798; EC 3.6.1.57; dG'0 -5.2 +/- 0.4 kcal/mol (eQuilibrator)
5. H2O + Phosphoenolpyruvate + 2,4-bis(acetylamino)-2,4,6-trideoxy-beta-L-altropyranose => Phosphate + Pseudaminic acid
  phosphoenolpyruvate:2,4-bis(acetylamino)-2,4,6-trideoxy-beta-L-altropyranose transferase (phosphate-hydrolysing, 2,7-acetylamino-transfering, 2-carboxy-2-oxoethyl-forming), rxn20799; EC 2.5.1.97; dG'0 -13.8 +/- 0.4 kcal/mol (eQuilibrator)
6. CTP + Pseudaminic acid => PPi + CMP-pseudaminic acid
  CTP:pseudaminate cytidylyltransferase, rxn16684; EC 2.7.7.81

Classes: CMP-sugar Biosynthesis; Sugar Nucleotide Biosynthesis; Sugar Biosynthesis; Carbohydrate Biosynthesis